Reaction: beta-L-ribulofuranose (MNXM1371693) = beta-L-arabinofuranose (MNXM730690)
Mass and charge balanced.
Compounds:
- beta-L-ribulofuranose (MNXM1371693; metacycM:CPD-24959), C5H10O5, charge 0, SMILES OC[C@]1(O)OC[C@H](O)[C@@H]1O
- beta-L-arabinofuranose (MNXM730690; chebi:28272), C5H10O5, charge 0, SMILES OC[C@@H]1O[C@H](O)[C@H](O)[C@H]1O

The same reaction in each source database:
- ModelSEED: beta-L-Arabinose = L-Ribulose

Names: L-Arabinose aldose-ketose-isomerase; R01761; L-arabinose isomerase
EC numbers: 5.3.1.4 (L-arabinose isomerase)
Source identifiers: ModelSEED rxn15244
MetaNetX MNXR173238
